Caption: Pathways of adrenergic-mediated oncogenesis within pancreatic ductal cells. Activation of the β2-adrenergic receptor (β2AR) leads to α-subunit binding with guanosine triphosphate (GTP) and release. Activated Gα can promote adenylate cyclase (AC) activity, which produces cyclic adenosine monophosphate (cAMP). Protein kinase A (PKA) is then activated by cAMP, which in turn stimulates generation of multiple transcription factors (NF-kB, cAMP response element binding protein (CREB) and activator protein 1 (AP-1)). Additionally, β2AR may be phosphorylated by PKA to serve as scaffolding for β-arrestin and to initiate a second messenger cascade culminating in p38 mitogen-activated protein kinase (MAPK)-mediated activation of glucocorticoid receptor (GR) and CCAAT enhancer binding protein (C/EBPα). Similarly, an epidermal growth factor receptor (EGFR)-mediated pathway can be promoted through cAMP and PKA activity downstream of β2AR. These signaling cascades lead to transcription of proliferation and angiogenesis promoters (e.g., matrix metalloproteinase (MMP)-2, MMP-9 and vascular endothelial growth factor (VEGF)).
Paper: Mechanism and Effect of Beta-Blockers on Pancreatic Adenocarcinoma: A Literature Review. Vandan D. Upadhyaya, et al. J Clin Med Res. 2020 Dec;12(12):753-757. PMC7781287, F1
Pathway figure: Pathways of adrenergic-mediated oncogenesis within pancreatic ductal cells
